a 2'-deoxyribose 5'-phosphate in double-stranded DNA (cpd42653) in ModelSEED biochemistry

Formed in:
- H2O + an N(1)-methyl-2'-deoxyadenosine in double-stranded DNA <=> H+ + 1-Methyladenine + a 2'-deoxyribose 5'-phosphate in double-stranded DNA (rxn53929)
- H2O + an N(3)-methyl-2'-deoxycytidine in double-stranded DNA <=> H+ + N3-methylcytosine + a 2'-deoxyribose 5'-phosphate in double-stranded DNA (rxn53932)